Transport systems of one family in the Transporter Classification Database (Viral Fusion Pores).

The herpes envelope glycoprotein class III membrane fusion system including glycoproteins gB, gD, gH and gL. There are two fusion peptides of 8 aas each that form a bipartite system (Apellániz et al. 2014; Feng and Jia 2016).
  Example: Class III fusion system of human herpes virus 1 (strain 17) gB (P10211) gD (Q69091) gH (P06477) gL (P10185) [Viruses (Herpesviridae)]
  Substrates: molecule
  Proteins: gB (P10211) - Envelope glycoprotein B - Human herpesvirus 1 (strain 17) (HHV-1) (Human herpes simplex virus 1) - 4 TMS - Virion membrane / Single-pass type I membrane protein; gD (Q69091) - Envelope glycoprotein D - Human herpesvirus 1 (strain 17) (HHV-1) (Human herpes simplex virus 1) - 3 TMS - Virion membrane / Single-pass type I membrane protein; gH (P06477) - Envelope glycoprotein H - Human herpesvirus 1 (strain 17) (HHV-1) (Human herpes simplex virus 1) - 1 TMS - Virion membrane / Single-pass type I membrane protein; gL (P10185) - Envelope glycoprotein L - Human herpesvirus 1 (strain 17) (HHV-1) (Human herpes simplex virus 1) - 1 TMS - Virion membrane / Peripheral membrane protein / Extracellular side
  Structures: 2LQY, 3U82, 5V2S, 6BM8
  PMIDs: 2839594, 17218138, 15596825, 17686835, 17670828, 2984429, 2846760, 1328685, 19279114, 3012465, 9621073, 12767993, 14675620, 17548810, 18003913, 18596102, 19386594, 19726507

Name of this entry: The Herpes Simplex Virus Membrane Fusion Complex (HSV-MFC) Family (TC 1.G.10).